Ortholog: protein DWARF and LOW-TILLERING
KEGG ortholog K27749
Symbol: DLT

[Functional classification]
  KEGG Orthology (KO) > Brite Hierarchies > Protein families: genetic information processing > Transcription factors
  Transcription factors > Eukaryotic type > Other transcription factors > GRAS

[Genes in model organisms]
  Arabidopsis thaliana (thale cress): AT1G63100
  Oryza sativa japonica (Japanese rice): 136351129

[References]
  Tong H et al. DWARF AND LOW-TILLERING, a new member of the GRAS family, plays positive roles in brassinosteroid signaling in rice. Plant J 58:803-16 (2009) doi:10.1111/j.1365-313X.2009.03825.x
  Cenci A and Rouard M. Evolutionary Analyses of GRAS Transcription Factors in Angiosperms. Front Plant Sci 8:273 (2017) doi:10.3389/fpls.2017.00273
